Pentose and glucuronate interconversions (ec00040)

Organism: Escherichia coli K-12 MG1655
Source: ECMDB

Proteins
2,3-diketo-L-gulonate reductase (dlgD, b3575, P37672); 2-dehydro-3-deoxy-D-gluconate 5-dehydrogenase (kduD, b2842, P37769); 2-dehydro-3-deoxygluconokinase (kdgK, b3526, P37647); 3-keto-L-gulonate-6-phosphate decarboxylase sgbH (sgbH, b3581, P37678); 3-keto-L-gulonate-6-phosphate decarboxylase ulaD (ulaD, b4196, P39304); 4-deoxy-L-threo-5-hexosulose-uronate ketol-isomerase (kduI, b2843, Q46938); Aldehyde reductase Ahr (ahr, b4269, P27250); Aldehyde reductase YahK (yahK, b0325, P75691); Altronate hydrolase (uxaA, b3091, P42604); Altronate oxidoreductase (uxaB, b1521, P0A6L7); Beta-glucuronidase (uidA, b1617, P05804); D-mannonate oxidoreductase (uxuB, b4323, P39160); L-arabinose isomerase (araA, b0062, P08202); L-ribulose-5-phosphate 4-epimerase (araD, b0061, P08203); L-ribulose-5-phosphate 4-epimerase sgbE (sgbE, b3583, P37680); L-ribulose-5-phosphate 4-epimerase ulaF (ulaF, b4198, P39306); L-xylulose/3-keto-L-gulonate kinase (lyx, b3580, P37677); Mannonate dehydratase (uxuA, b4322, P24215); Putative acyl-CoA thioester hydrolase ybhC (ybhC, b0772, P46130); Rhamnulokinase (rhaB, b3904, P32171); Rhamnulose-1-phosphate aldolase (rhaD, b3902, P32169); Ribulokinase (araB, b0063, P08204); Ribulose-phosphate 3-epimerase (rpe, b3386, P0AG07); Starvation-sensing protein RspA (rspA, b1581, P38104); Starvation-sensing protein RspB (rspB, b1580, P38105); UDP-glucose 6-dehydrogenase (ugd, b2028, P76373); UTP--glucose-1-phosphate uridylyltransferase (galF, b2042, P0AAB6); UTP--glucose-1-phosphate uridylyltransferase_ (galU, b1236, P0AEP3); Uronate isomerase (uxaC, b3092, P0A8G3); Xylose isomerase (xylA, b3565, P00944); Xylulose kinase (xylB, b3564, P09099); predicted L-xylulose 5-phosphate 3-epimerase (yiaR, b3582, P37679)

Metabolites
(4S)-4,6-Dihydroxy-2,5-dioxohexanoate; (S)-Lactaldehyde; 2,3-Diketo-L-gulonate; 2-Deoxygluconate; 2-Keto-3-deoxy-6-phosphogluconic acid; 2-Keto-3-deoxy-D-gluconic acid; 3-Dehydro-2-deoxy-D-gluconate; 3-Dehydro-L-gulonate; 3-Dehydro-L-gulonate 6-phosphate; 5-Dehydro-4-deoxy-D-glucuronate; 5-Keto-D-gluconate; ADP; Adenosine triphosphate; Aldehyde; Carbon dioxide; D-Altronate; D-Fructuronate; D-Galacturonate; D-Glucuronic acid; D-Glyceraldehyde 3-phosphate; D-Lyxose; D-Mannonate; D-Ribulose; D-Ribulose 5-phosphate; D-Tagaturonate; D-Xylose; D-Xylulose; Dihydroxyacetone phosphate; Fructose 6-phosphate; Glucose 1-phosphate; Glycolaldehyde; Hydrogen ion; L-Arabinose; L-Gulonate; L-Lyxose; L-Rhamnulose; L-Rhamnulose 1-phosphate; L-Ribulose; L-Ribulose 5-phosphate; L-Threo-2-pentulose; L-Xylulose 5-phosphate; Methanol; NAD; NADH; NADP; NADPH; Oxoglutaric acid; Pectic acid; Pectin; Pyrophosphate; Pyruvic acid; UDP-Glucose; UDP-Glucuronic acid; Uridine diphosphate glucuronic acid; Uridine triphosphate; Water; Xylulose 5-phosphate; alpha-Ketoglutarate; beta-D-Glucuronoside

Reactions of these enzymes among the pathway's metabolites
1. 2,3-Diketo-L-gulonate + NADH + Hydrogen ion => 3-Dehydro-L-gulonate + NAD; enzyme: 2,3-diketo-L-gulonate reductase (dlgD)
2. 2,3-Diketo-L-gulonate + Hydrogen ion => Carbon dioxide + Xylulose 5-phosphate; enzyme: 3-keto-L-gulonate-6-phosphate decarboxylase sgbH (sgbH)
3. D-Mannonate + NAD => D-Fructuronate + NADH (PMID 22102590); enzyme: D-mannonate oxidoreductase (uxuB)
4. L-Arabinose => L-Ribulose (PMID 22102590); enzyme: L-arabinose isomerase (araA)
5. L-Ribulose 5-phosphate => Xylulose 5-phosphate (PMID 22102590); enzyme: L-ribulose-5-phosphate 4-epimerase (araD), L-ribulose-5-phosphate 4-epimerase sgbE (sgbE), L-ribulose-5-phosphate 4-epimerase ulaF (ulaF)
6. L-Threo-2-pentulose + Adenosine triphosphate => Xylulose 5-phosphate + Adenosine diphosphate + ADP; enzyme: L-xylulose/3-keto-L-gulonate kinase (lyx)
7. Adenosine triphosphate + D-Ribulose <=> ADP + D-Ribulose 5-phosphate; enzyme: Ribulokinase (araB)
8. D-Ribulose 5-phosphate => Xylulose 5-phosphate (PMID 22102590); enzyme: Ribulose-phosphate 3-epimerase (rpe)
9. Glucose 1-phosphate + Uridine triphosphate + Hydrogen ion => Pyrophosphate + UDP-Glucose; enzyme: UTP--glucose-1-phosphate uridylyltransferase_ (galU)
10. D-Galacturonate <=> 5-Keto-D-gluconate (R01983; PMID 21988831); enzyme: Uronate isomerase (uxaC)
11. D-Galacturonate => D-tagaturonate (PMID 22102590); enzyme: Uronate isomerase (uxaC)
12. D-tagaturonate + NADH + Hydrogen ion + D-Tagaturonate => NAD + D-altronate; enzyme: Altronate oxidoreductase (uxaB)
13. D-Altronate + NAD => D-tagaturonate + NADH (PMID 22102590); enzyme: Altronate oxidoreductase (uxaB)
14. D-Glucuronic acid => D-Fructuronate (PMID 22102590); enzyme: Uronate isomerase (uxaC)
15. D-Xylose => D-Xylulose (PMID 22102590); enzyme: Xylose isomerase (xylA)
16. L-Ribulose 5-phosphate => L-Xylulose 5-phosphate (PMID 22102590); enzyme: predicted L-xylulose 5-phosphate 3-epimerase (yiaR)